Organism: Rickettsia bellii (strain RML369-C)

Sub-pathway: (S)-tetrahydrodipicolinate from L-aspartate
Step 1 of 4: Aspartokinase, gene lysC (RBE_1404), UniProt Q1RGM9, EC 2.7.2.4
  L-aspartate + ATP = 4-phospho-L-aspartate + ADP [RHEA:23776]
Step 2 of 4: Aspartate-semialdehyde dehydrogenase, gene asd (RBE_0820), UniProt Q1RIB3, EC 1.2.1.11
  L-aspartate 4-semialdehyde + phosphate + NADP(+) = 4-phospho-L-aspartate + NADPH + H(+) [RHEA:24284]
  Evidence for the pathway: by sequence model
Step 3 of 4: 4-hydroxy-tetrahydrodipicolinate synthase, gene dapA (RBE_0740), UniProt Q1RIJ3, EC 4.3.3.7
  L-aspartate 4-semialdehyde + pyruvate = (2S,4S)-4-hydroxy-2,3,4,5-tetrahydrodipicolinate + H2O + H(+) [RHEA:34171]
  Location: Cytoplasm
  Function: Catalyzes the condensation of (S)-aspartate-beta-semialdehyde [(S)-ASA] and pyruvate to 4-hydroxy-tetrahydrodipicolinate (HTPA).
  Evidence for the pathway: by sequence model
Step 4 of 4: 4-hydroxy-tetrahydrodipicolinate reductase, gene dapB (RBE_1138), UniProt Q1RHE5, EC 1.17.1.8
  (S)-2,3,4,5-tetrahydrodipicolinate + NAD(+) + H2O = (2S,4S)-4-hydroxy-2,3,4,5-tetrahydrodipicolinate + NADH + H(+) [RHEA:35323]
  (S)-2,3,4,5-tetrahydrodipicolinate + NADP(+) + H2O = (2S,4S)-4-hydroxy-2,3,4,5-tetrahydrodipicolinate + NADPH + H(+) [RHEA:35331]
  Location: Cytoplasm
  Function: Catalyzes the conversion of 4-hydroxy-tetrahydrodipicolinate (HTPA) to tetrahydrodipicolinate.
  Evidence for the pathway: by sequence model

Sub-pathway: LL-2,6-diaminopimelate from (S)-tetrahydrodipicolinate (succinylase route)
Step 1 of 3: 2,3,4,5-tetrahydropyridine-2,6-dicarboxylate N-succinyltransferase, gene dapD (RBE_1143), UniProt Q1RHE0, EC 2.3.1.117
  (S)-2,3,4,5-tetrahydrodipicolinate + succinyl-CoA + H2O = (S)-2-succinylamino-6-oxoheptanedioate + CoA [RHEA:17325]
  Location: Cytoplasm
  Evidence for the pathway: by sequence model
Step 3 of 3: Succinyl-diaminopimelate desuccinylase, gene dapE (RBE_1420), UniProt Q1RGL3, EC 3.5.1.18
  N-succinyl-(2S,6S)-2,6-diaminopimelate + H2O = (2S,6S)-2,6-diaminopimelate + succinate [RHEA:22608]
  Cofactors: Zn(2+), Co(2+)
  Function: Catalyzes the hydrolysis of N-succinyl-L,L-diaminopimelic acid (SDAP), forming succinate and LL-2,6-diaminopimelate (DAP), an intermediate involved in the bacterial biosynthesis of lysine and meso-diaminopimelic acid, an essential component of bacterial cell walls.
  Evidence for the pathway: by sequence model

Sub-pathway: DL-2,6-diaminopimelate from LL-2,6-diaminopimelate
Step 1 of 1: Diaminopimelate epimerase, gene dapF (RBE_0652), UniProt Q1RIT1, EC 5.1.1.7
  (2S,6S)-2,6-diaminopimelate = meso-2,6-diaminopimelate [RHEA:15393]
  Location: Cytoplasm
  Evidence for the pathway: by sequence model

Pathway: L-lysine biosynthesis via DAP pathway (amino-acid biosynthesis) in Rickettsia bellii (strain RML369-C).
